MNXR134882: 5-methyl-3-oxo-hexanoyl-ACP:NADP+ oxidoreductase

Reaction: 5-methyl-3-hydroxy-hexanoyl-ACP (MNXM10326) + NADP(+) (MNXM5) = 5-methyl-3-oxo-hexanoyl-ACP (MNXM10327) + NADPH (MNXM738702)
Not balanced or not checked.
EC numbers: 1.1.1.0

The same reaction in each source database:
- ModelSEED rxn05385 (5-methyl-3-oxo-hexanoyl-ACP:NADP+ oxidoreductase): NADPH + H+ + 5-methyl-3-oxo-hexanoyl-ACP = NADP + 5-methyl-3-hydroxy-hexanoyl-ACP
